Regulon: cg3239 regulon
Organism: Corynebacterium glutamicum ATCC 13032
Source: Abasy Atlas

Activated targets (1):
- cg3240: weak evidence

Repressed targets (1):
- cg3239, hypothetical protein: weak evidence
